MNXR130894: xanthine oxidase

Reaction: 3-Methyluric acid + 2 H2O2 = 3-Methylhypoxanthine + 2 O2 + 2 H2O
Not balanced or not checked.
Compounds:
- 3-Methyluric acid (MNXM1369253; chebi:165839), C6H6N4O3, charge 0, SMILES CN1C(=O)NC(=O)C2=C1NC(=O)N2
- H2O2 (MNXM732620; chebi:16240), H2O2, charge 0, SMILES [H]OO[H]
- 3-Methylhypoxanthine (MNXM166208; sabiorkM:27159), C6H8N4O, charge 0, SMILES CN1CN=C(O)C2=C1NC=N2
- O2 (MNXM735438; chebi:15379), O2, charge 0, SMILES O=O
- H2O (WATER; mnx:WATER), H2O, charge 0, SMILES [H]O[H]
EC numbers: 1.17.3.2 (xanthine oxidase)

The same reaction in each source database:
- SABIO-RK 11897: 2 H2O + 2 O2 + 3-Methylhypoxanthine = 2 H2O2 + 3-Methylurate
